Action mechanism of microalgae-derived peptides in managing diabetes and obesity
Microalgae-Derived Peptides Targeting Lifestyle-Related Diseases: Discovery, Mechanisms, Structure–Activity Relationships, and Structural Modifications. Mohammed S. Qoms, et al. Antioxidants (Basel). 2025 Oct;14(10). PMC12561970, F3

Action mechanism of microalgae-derived peptides in managing diabetes and obesity. (A) Microalgae-derived antidiabetic peptides inhibit key carbohydrate-degrading enzymes, including salivary and pancreatic α-amylase and brush border α-glucosidase, reducing glucose release and subsequent levels in the bloodstream. Additionally, these peptides inhibit DPP-IV, preventing the degradation of incretin hormones (GIP and GLP-1), thereby enhancing insulin secretion and contributing to the maintenance of normal blood glucose levels. (B) Microalgae-derived anti-obesity peptides reduce fat digestion by inhibiting pancreatic lipase, limiting the formation and absorption of monoglycerides. They also inhibit adipogenesis by activating AMPK and MAPK pathways and downregulating adipogenesis-related proteins and reducing preadipocyte differentiation. Furthermore, these peptides reverse gut microbiota dysbiosis associated with high-fat diets, restoring microbiota balance and improving obesity-related disorders (e.g., fat accumulation, dyslipidaemia, hepatic inflammation, and insulin resistance). Arrows indicate activation or direction of pathways; blue downward arrows show downregulation due to peptide action, blue upward arrows represent upregulation due to peptide action, and blue “X” indicates inhibition by peptide action. Created in BioRender. Qoms, M. (2025) https://BioRender.com/dax4wk3, accessed on 21 August 2025

Text mining of the figure suggests these Homo sapiens genes: GIP, GNAI2, C1QTNF1, DPP4, FAP, GCG, GLP1R, ZGLP1, PRKAA1, PRKAA2, PRKAB1, PRKAB2, PRKAG1, PRKAG2, PRKAG3, CEBPA, CD36, FAT1
